Transcriptome and metabolome analysis reveals anthocyanin biosynthesis pathway associated with ramie (Boehmeria nivea (L.) Gaud.) leaf color formation
Transcriptome and metabolome analysis reveals anthocyanin biosynthesis pathway associated with ramie (Boehmeria nivea (L.) Gaud.) leaf color formation. Xinkang Feng, et al. BMC Genomics. 2021;22:684. PMC8456610, F5

Detailed part of flavonoid metabolic subnetwork showing the subset of nodes or metabolites that constitute the process. The enzyme name, unigene names and expression patterns of each step are placed next to it. The square represents the difference multiple of ZZ_1 and HX_1 expression (log2 (HX_1 / ZZ_1)), the circle represents the FPKM value of ZZ_1, and the depth of color indicates the level of expression and difference. PAL: phenylalanine ammonia-lyase; 4CL: 4-coumarate CoA ligase; C4H: trans-cinnamate 4-monooxygenase; HCT: shikimate O-hydroxycinnamoyltransferase; CHS: chalcone synthase; CHI: chalcone isomerase; F3H: flavanone 3-hydroxylase; F3′H: flavonoid 3′-hydroxylase; F3′5′H: flavonoid 3′5′-hydroxylase; FLS: flavonol synthase; DFR: dihydroflavonol 4-reductase; ANS: anthocyanidin synthase; GT: anthocyanidin 5,3-O-glucosyltransferase; ANR: anthocyanidin reductase; UFGT: anthocyanidin 3-O-glucosyltransferase; UGT: anthocyanidin 3-O-glucoside 5-O-glucosyltransferase; AT: anthocyanidin acyltransferase; RT: rhamnosyl transferase; 3GGT: anthocyanidin 3-O-glucoside 2″-O-glucosyltransferase; 3MaT: anthocyanin 3-O-glucoside-6″-O-malonyltransferase
